MYH2 (Homo sapiens): relations recorded in PhosphoSitePlus

MYH2 has its phosphorylation controlled by CSNK2A1 [PMID 11108967, 19764811, 20833797, 22673903].